Mtnr1a
Organism: Mus musculus
Protein name: Melatonin receptor type 1A

Receptors in cell-cell communication lists:
Gnai2 (Guanine nucleotide-binding protein G(i) subunit alpha-2): listed by Baccin 2020, OmniPath ligrecextra; most lists have ligand and receptor the other way round; membrane ligand; curators' verdict: not expressed; PMID 17215244, 10598579, 17145710